Organism: Homo sapiens

Regulation collected from pathway and interaction resources:
CTNNB1 (Catenin beta-1) induces transcription of [this gene product] [TFactS; PMID 12379851]
HOXC13 (Homeobox protein Hox-C13) induces transcription of [this gene product] [SIGNOR; PMID 21191399]
LEF1 (Lymphoid enhancer-binding factor 1) induces transcription of [this gene product] [TFactS; PMID 12379851]
hsa-miR-18b-5p targets the mRNA of [this gene product] [miRTarBase; PMID 24383669]
hsa-miR-518b targets the mRNA of [this gene product] [miRTarBase; PMID 24383669]
Binding partners, no direction known: TSSK1B [HuRI, IntAct; PMID 32296183]

Intercellular roles and location: intracellular, receptor

Target: FOXN1
Identifier: O15353
Protein name: Forkhead box protein N1